SERPINF1: innate immunity interactions
Curated in InnateDB. Organism: Homo sapiens.

E2F1 interacts with SERPINF1 (physical association; SERPINF1 dna). chromatin immunoprecipitation assay, epithelial cell, cervical cancer cell line, PMID 24912499